9,11-linoleic acid
Homo sapiens, Comparative Toxicogenomics Database, MeSH C046938

9,11-linoleic acid binds to protein:
- PPARA, PPARD, PPARG (PMID 23843199)

9,11-linoleic acid results in increased expression of mRNA:
- CD36 (PMID 18155510)

9,11-linoleic acid affects the localization of protein:
- FOXO1 (PMID 15992797)

9,11-linoleic acid results in increased activity of protein:
- PPARG (PMID 18155510)

Interactions in context:
- 9,11-linoleic acid results in increased phosphorylation of and affects the localization of TP53 protein (PMID 15992797)
